MNXR199589: reaction in the MetaNetX namespace

Reaction: diphosphate + an S-lactoyl-[pyruvoyl-carrier protein] + NADP(+) + AMP = a holo-[pyruvoyl-carrier protein] + H(+) + pyruvate + ATP + NADPH
Mass and charge balanced.
EC numbers: 6.2.1

The same reaction in each source database:
- MetaCyc RXN-22853: pyruvate + a holo-[pyruvoyl-carrier protein] + ATP + NADPH + H+ => an S-lactoyl-[pyruvoyl-carrier protein] + AMP + diphosphate + NADP+
